A lipid-related gene of Macaca mulatta (LIPID MAPS Proteome Database).

KEGG pathways: Carbon metabolism; Glyoxylate and dicarboxylate metabolism; Metabolic pathways; Propanoate metabolism; Valine, leucine and isoleucine degradation
GO function: cobalamin binding (IEA); metal ion binding (IEA); methylmalonyl-CoA mutase activity (IEA); modified amino acid binding (IEA)
GO process: homocysteine metabolic process (IEA); post-embryonic development (IEA)
GO component: mitochondrion (IEA)
Domains: Cobalamin (vitamin B12)-binding domain; Cobalamin (vitamin B12)-dependent enzyme, catalytic; Cobalamin (vitamin B12)-dependent enzyme, catalytic subdomain; Methylmalonyl-CoA mutase, C-terminal; Methylmalonyl-CoA mutase, alpha chain, catalytic; Methylmalonyl-CoA mutase, alpha/beta chain, catalytic

Name of this entry: MUT, methylmalonyl CoA mutase (Macaca mulatta).